Relations of Homo sapiens GFRAL in Comparative Toxicogenomics Database, through Pathway Commons
This database curates links between chemicals and genes. Its gene-to-gene pairs are inferred by rule, often only because both genes are linked to the same chemical, so the cited papers may not show a direct effect.

GFRAL is affected by CGP 52608 [PMID 28238834]; aflatoxin B1 [PMID 22100608]; benzo[a]pyrene [PMID 27901495]; valproic acid [PMID 29154799].
GFRAL is in a complex with RORA.